Sedoheptulose7-phosphate (cpd00238) in ModelSEED biochemistry

formula C7H13O10P, charge -2, mass 289.0; SMILES O=C(CO)[C@@H](O)[C@H](O)[C@H](O)[C@H](O)COP(=O)([O-])[O-]; InChIKey JDTUMPKOJBQPKX-GBNDHIKLSA-L

Synonyms: 7-O-phosphonato-D-altro-hept-2-ulose; D-SEDOHEPTULOSE-7-P; D-Sedoheptulose 7-phosphate; D-Sedoheptulose-7-P; D-altro-2-heptulose, 7-(dihydrogen phosphate); D-altro-Heptulose 7-phosphate; D-altro-hept-2-ulose 7-phosphate(2-); D-sedoheptulose 7-phosphate

KEGG C05382; MetaCyc D-SEDOHEPTULOSE-7-P; ChEBI 57483; BiGG s7p

Formed in:
- ATP + Volemulose <=> ADP + H+ + Sedoheptulose7-phosphate (rxn01344, EC 2.7.1.14)
- H2O + Sedoheptulose 1,7-bisphosphate => Phosphate + Sedoheptulose7-phosphate (rxn01345, EC 3.1.3.11, 3.1.3.37)
- ribose-5-phosphate + Aminofructose 6-phosphate => Sedoheptulose7-phosphate + Iminoerythrose 4-phosphate (rxn04443, EC 2.2.1.1)
- ATP + beta-D-Sedoheptulose <=> ADP + H+ + Sedoheptulose7-phosphate (rxn15272, EC 2.7.1.14)
- Aminofructose 6-phosphate + alpha-D-Ribose 5-phosphate => Sedoheptulose7-phosphate + Iminoerythrose 4-phosphate (rxn15630, EC 2.2.1.1)
- D-fructose-6-phosphate + D-Erythrose4-phosphate => Sedoheptulose7-phosphate + sn-glycero-3-Phospho-1-inositol (rxn30198)
- D-Xylulose5-phosphate + alpha-D-Ribose 5-phosphate => Sedoheptulose7-phosphate + sn-glycero-3-Phospho-1-inositol (rxn30200)
- ribose-5-phosphate + L-Xylulose 5-phosphate <=> Glyceraldehyde3-phosphate + Sedoheptulose7-phosphate (rxn30570, EC 2.2.1.1)
- Sedoheptulose7-phosphate [inside] <=> Sedoheptulose7-phosphate [outside] (rxn32530)
- L-Xylulose 5-phosphate + Cytosolic Ribose 5 Phosphate <=> Glyceraldehyde3-phosphate + Sedoheptulose7-phosphate (rxn33865, EC 2.2.1.1)
- Cytosolic Sedoheptulose 1,7 Bisphosphate <=> Phosphate + Sedoheptulose7-phosphate (rxn33874, EC 3.1.3.37)
- D-Erythrose4-phosphate + 6-deoxy-6-sulfo-D-fructose <=> Sedoheptulose7-phosphate + (2S)-2-hydroxy-3-oxopropane 1-sulfonate (rxn56199)
Consumed in:
- Glyceraldehyde3-phosphate + Sedoheptulose7-phosphate <=> ribose-5-phosphate + D-Xylulose5-phosphate (rxn01200, EC 2.2.1.1)
- Glyceraldehyde3-phosphate + Sedoheptulose7-phosphate <=> D-fructose-6-phosphate + D-Erythrose4-phosphate (rxn01333, EC 2.2.1.2)
- ATP + Sedoheptulose7-phosphate <=> ADP + H+ + Sedoheptulose 1,7-bisphosphate (rxn01343, EC 2.7.1.11)
- CTP + Sedoheptulose7-phosphate <=> H+ + CDP + Sedoheptulose 1,7-bisphosphate (rxn01346, EC 2.7.1.11)
- UTP + Sedoheptulose7-phosphate <=> UDP + H+ + Sedoheptulose 1,7-bisphosphate (rxn01347, EC 2.7.1.11)
- ITP + Sedoheptulose7-phosphate <=> H+ + IDP + Sedoheptulose 1,7-bisphosphate (rxn01348, EC 2.7.1.11)
- Sedoheptulose7-phosphate <=> D-Glycero-D-manno-heptose7-phosphate (rxn03917, EC 5.3.1.28)
- TPP + Sedoheptulose7-phosphate <=> ribose-5-phosphate + 2-(1,2-Dihydroxyethyl)-TPP (rxn04678, EC 2.2.1.1)
- Glyceraldehyde3-phosphate + Sedoheptulose7-phosphate <=> D-Xylulose5-phosphate + alpha-D-Ribose 5-phosphate (rxn15228, EC 2.2.1.1)
- TPP + Sedoheptulose7-phosphate <=> 2-(1,2-Dihydroxyethyl)-TPP + alpha-D-Ribose 5-phosphate (rxn15640, EC 2.2.1.1)
- Sedoheptulose7-phosphate <=> D-glycero-alpha-D-manno-Heptose 7-phosphate (rxn16611, EC 5.3.1.28)
- Sedoheptulose7-phosphate => Phosphate + 2-epi-5-epi-valiolone (rxn25385)
- Sedoheptulose7-phosphate <=> D-ALPHABETA-D-HEPTOSE-7-PHOSPHATE (rxn26079, EC 5.3.1.28)
- Glyceraldehyde3-phosphate + Sedoheptulose7-phosphate <=> D-Erythrose4-phosphate + beta-D-Fructose 6-phosphate (rxn29919, EC 2.2.1.2)
- ATP + Sedoheptulose7-phosphate => 3 ADP + Sedoheptulose 1,7-bisphosphate (rxn31658, EC 2.7.1.11)
- Sedoheptulose7-phosphate <=> D-glycero-D-manno-Heptose 7-phosphate (rxn39958)
- Sedoheptulose7-phosphate => Phosphate + (2S,3S,4S,5S)-2,3,4,5-tetrahydroxy-5-(hydroxymethyl)cyclohexan-1-one (rxn42096, EC 4.2.3.155)
- ribose-5-phosphate + Sedoheptulose7-phosphate <=> D-Erythrose4-phosphate + D-glycero-D-altro-octulose 8-phosphate (rxn44642)
- 2 Sedoheptulose7-phosphate <=> D-Glycero-D-manno-heptose7-phosphate + D-glycero-alpha-D-manno-Heptose 7-phosphate (rxn49796)
- Sedoheptulose7-phosphate => H2O + Phosphate + H+ + (R)-demethyl-4-deoxygadusol (rxn52819)
- PPi + Sedoheptulose7-phosphate <=> Phosphate + H+ + Sedoheptulose 1,7-bisphosphate (rxn60152)
- Sedoheptulose7-phosphate <=> D-glycero-D-galacto-heptose 7-phosphate (rxn60339)